MNXR176144: Ste24 endopeptidase

Reaction: Protein-S-farnesyl-L-cysteines (MNXM168931) = Peptides (MNXM588971) + PROTEIN-C-TERMINAL-S-ETC-CYSTEINE (MNXM741315)
Not balanced or not checked.
EC numbers: 3.4.24.84 (Ste24 endopeptidase)

The same reaction in each source database:
- ModelSEED rxn22058 (Ste24 endopeptidase; RXN-11698.c): Protein-S-farnesyl-L-cysteines = PROTEIN-C-TERMINAL-S-ETC-CYSTEINE + Peptides
